Regulated entity: SLC22A10
Type: protein
Organism: Homo sapiens
Identifier: Q63ZE4
Protein name: Solute carrier family 22 member 10

Curated causal relations that act on it:
HNF1A (Hepatocyte nuclear factor 1-alpha) increases the expression of SLC22A10 by transcriptional regulation.
  Evidence (PMID 20829431; Homo sapiens, Hep-G2 cell): Luciferase reporter gene constructs containing the OAT5 (SLC22A10) and OAT7 (SLC22A9) promoter regions were transactivated by HNF-1 in HepG2 cells.